Trazodone H1-Antihistamine Blood Vessel Constriction Action Pathway (SMP0175051, PW176738)

Organism: Homo sapiens
Category: Metabolite Pathway / Drug Action

Description:
Trazodone is a drug that sometimes acts as a H1-antihistamine. H1-antihistamines interfere with the agonist action of histamine at the H1 receptor and are administered to attenuate inflammatory process in order to treat conditions such as allergic rhinitis, allergic conjunctivitis, and urticaria. H1-antihistamines act on H1 receptors in T-cells to inhibit the immune response, in blood vessels to constrict dilated blood vessels, and in smooth muscles of lungs and intestines to relax those muscles. Allergies causes blood vessel dilation which causes swelling (edema) and fluid leakage. Trazodone inhibits the H1 histamine receptor on blood vessel endothelial cells. This normally activates the Gq signalling cascade which activates phospholipase C which catalyzes the production of Inositol 1,4,5-trisphosphate (IP3) and Diacylglycerol (DAG). Because of the inhibition, IP3 doesn't activate the release of calcium from the sarcoplasmic reticulum, and DAG doesn't activate the release of calcium into the cytosol of the endothelial cell. This causes a low concentration of calcium in the cytosol, and it, therefore, cannot bind to calmodulin. Calcium bound calmodulin is required for the activation of the calmodulin-binding domain of nitric oxide synthase. The inhibition of nitric oxide synthesis prevents the activation of myosin light chain phosphatase. This causes an accumulation of myosin light chain-phosphate which causes the muscle to contract and the blood vessel to constrict, decreasing the swelling and fluid leakage from the blood vessels caused by allergens.

Proteins:
Protein kinase C alpha type (PRKCA, P17252); Histamine H1 receptor (HRH1, P35367); Nitric oxide synthase, endothelial (NOS3, P29474); Voltage-dependent P/Q-type calcium channel subunit alpha-1A (CACNA1A, O00555); Voltage-dependent L-type calcium channel subunit beta-1 (CACNB1, Q02641); Voltage-dependent calcium channel subunit alpha-2/delta-2 (CACNA2D2, Q9NY47); Inositol 1,4,5-trisphosphate receptor type 1 (ITPR1, Q14643); Myosin light chain 3 (MYL3, P08590); Calmodulin-1 (CALM1, P0DP23); Myosin light chain kinase, smooth muscle (MYLK, Q15746); Phospholipase; Calmodulin

Genes in the diagram:
GNAQ, PLCB1, PPP1CB

Compounds and other labels in the diagram:
Activation; Calcium; Citrulline; diacylglycerol; FAD; Flavin Mononucleotide; Histamine; Hydrogen Ion; Inhibition; Inositol 1,4,5-trisphosphate; L-Arginine; Magnesium; Manganese; NADP; NADPH; Nitric oxide; Oxygen; Phosphatidylinositol 4,5-bisphosphate; Protein; Tetrahydrobiopterin; Trazodone; Water

References:
PMID 22035879, PMID 7913608, PMID 2174351, PMID 11752352, PMID 2890562, PMID 6701456, PMID 6387510, PMID 1678430, PMID 6449094, PMID 29126136, PMID 6385987, PMID 7925473, PMID 12508121, PMID 3417683, PMID 3357795, PMID 2789520, PMID 11118617